Organism: Shigella boydii serotype 4 (strain Sb227)

Sub-pathway: pyridoxal 5'-phosphate from pyridoxal
Step 1 of 1: Pyridoxal kinase PdxY, gene pdxY (SBO_1498), UniProt Q320Z3, EC 2.7.1.35
  pyridoxal + ATP = pyridoxal 5'-phosphate + ADP + H(+) [RHEA:10224]
  Cofactors: Mg(2+)
  Evidence for the pathway: by sequence model

Sub-pathway: pyridoxal 5'-phosphate from pyridoxamine 5'-phosphate
Step 1 of 1: Pyridoxine/pyridoxamine 5'-phosphate oxidase, gene pdxH (SBO_1496), UniProt Q320Z5, EC 1.4.3.5
  pyridoxamine 5'-phosphate + O2 + H2O = pyridoxal 5'-phosphate + H2O2 + NH4(+) [RHEA:15817]
  pyridoxine 5'-phosphate + O2 = pyridoxal 5'-phosphate + H2O2 [RHEA:15149]
  Cofactors: FMN
  Evidence for the pathway: by sequence model

Sub-pathway: pyridoxal 5'-phosphate from pyridoxine 5'-phosphate
Step 1 of 1: Pyridoxine/pyridoxamine 5'-phosphate oxidase, gene pdxH (SBO_1496), UniProt Q320Z5, EC 1.4.3.5
  pyridoxamine 5'-phosphate + O2 + H2O = pyridoxal 5'-phosphate + H2O2 + NH4(+) [RHEA:15817]
  pyridoxine 5'-phosphate + O2 = pyridoxal 5'-phosphate + H2O2 [RHEA:15149]
  Cofactors: FMN
  Function: Catalyzes the oxidation of either pyridoxine 5'-phosphate (PNP) or pyridoxamine 5'-phosphate (PMP) into pyridoxal 5'-phosphate (PLP).
  Evidence for the pathway: by sequence model

Pathway: pyridoxal 5'-phosphate salvage (cofactor metabolism) in Shigella boydii serotype 4 (strain Sb227).
